Ppm1l (MGI:MGI:2139740)
Organism: Mus musculus
Type: Gene Ontology causal activity model

Annotated activities:
- Ppm1l acts causally upstream of or within MAPK cascade [PMID 12823230]
- Ppm1l acts causally upstream of or within cell surface receptor protein serine/threonine kinase signaling pathway [PMID 12823230]
- Ppm1l has protein binding; input Map3k7 [PMID 12556533]
- Ppm1l has protein serine/threonine phosphatase activity [PMID 12556533]